Organism: Escherichia coli O7:K1 (strain IAI39 / ExPEC)

Sub-pathway: L-histidine from 5-phospho-alpha-D-ribose 1-diphosphate
Step 1 of 9: ATP phosphoribosyltransferase, gene hisG (ECIAI39_0999), UniProt B7NQH1, EC 2.4.2.17
  1-(5-phospho-beta-D-ribosyl)-ATP + diphosphate = 5-phospho-alpha-D-ribose 1-diphosphate + ATP [RHEA:18473]
  Cofactors: Mg(2+)
  Regulation: Feedback inhibited by histidine.
  Location: Cytoplasm
  Function: Catalyzes the condensation of ATP and 5-phosphoribose 1-diphosphate to form N'-(5'-phosphoribosyl)-ATP (PR-ATP). Has a crucial role in the pathway because the rate of histidine biosynthesis seems to be controlled primarily by regulation of HisG enzymatic activity.
  Evidence for the pathway: by sequence model
Step 4 of 9: 1-(5-phosphoribosyl)-5-[(5-phosphoribosylamino)methylideneamino] imidazole-4-carboxamide isomerase, gene hisA (ECIAI39_0994), UniProt B7NQG6, EC 5.3.1.16
  1-(5-phospho-beta-D-ribosyl)-5-[(5-phospho-beta-D-ribosylamino)methylideneamino]imidazole-4-carboxamide = 5-[(5-phospho-1-deoxy-D-ribulos-1-ylimino)methylamino]-1-(5-phospho-beta-D-ribosyl)imidazole-4-carboxamide [RHEA:15469]
  Location: Cytoplasm
  Evidence for the pathway: by sequence model
Step 5 of 9: Imidazole glycerol phosphate synthase subunit HisF, gene hisF (ECIAI39_0993), UniProt B7NQG5, EC 4.3.2.10
  5-[(5-phospho-1-deoxy-D-ribulos-1-ylimino)methylamino]-1-(5-phospho-beta-D-ribosyl)imidazole-4-carboxamide + L-glutamine = D-erythro-1-(imidazol-4-yl)glycerol 3-phosphate + 5-amino-1-(5-phospho-beta-D-ribosyl)imidazole-4-carboxamide + L-glutamate + H(+) [RHEA:24793]
  Location: Cytoplasm
  Evidence for the pathway: by sequence model
Step 7 of 9: Histidinol-phosphate aminotransferase, gene hisC (ECIAI39_0997), UniProt B7NQG9, EC 2.6.1.9
  L-histidinol phosphate + 2-oxoglutarate = 3-(imidazol-4-yl)-2-oxopropyl phosphate + L-glutamate [RHEA:23744]
  Cofactors: pyridoxal 5'-phosphate
  Evidence for the pathway: by sequence model

Pathway: L-histidine biosynthesis (amino-acid biosynthesis) in Escherichia coli O7:K1 (strain IAI39 / ExPEC).
